Amino acid metabolism: Cysteine and Methionine metabolism in Plasmodium berghei
Subsystem of iAM_Pb448, a genome-scale metabolic model of Plasmodium berghei. It holds 1 reaction and 2 genes.
The model file names no subsystems; reactions are grouped by the subsystem or pathway that their identifiers have in BiGG, VMH, KEGG or MetaCyc, so a group may be only a fragment of its pathway.

reaction | equation | compartment | EC | gene rule | PMID
DNA (cytosine-5-)-methyltransferase | S-Adenosyl-L-methionine + DNA <=> S-Adenosyl-L-homocysteine + DNA 5-methylcytosine + H+ | cytosol | 2.1.1.37 | PBANKA_021140 or PBANKA_140160 | -